MNXR113737: (R)-(homo)3-citrate hydro-lyase [(-)-threo-iso(homo)3-citrate forming]

Reaction: (R)-trihomocitrate (MNXM4856) = (2R,3S)-iso(homo)3citrate (MNXM726967)
Mass and charge balanced.
Compounds:
- (R)-trihomocitrate (MNXM4856; chebi:72699), C9H11O7, charge -3, SMILES O=C([O-])CCCC[C@@](O)(CC(=O)[O-])C(=O)[O-]
- (2R,3S)-iso(homo)3citrate (MNXM726967; chebi:177881), C9H11O7, charge -3, SMILES O=C([O-])CCCC[C@H](C(=O)[O-])[C@@H](O)C(=O)[O-]
EC numbers: 4.2.1.114 (methanogen homoaconitase)

The same reaction in each source database:
- KEGG R10394 ((R)-(homo)3-citrate hydro-lyase [(-)-threo-iso(homo)3-citrate forming]): (R)-(Homo)3-citrate <=> (-)-threo-Iso(homo)3-citrate
- MetaCyc RXN-22593: trihomocitrate => (-)threo-iso(homo)3citrate
- ModelSEED rxn40205 ((R)-(homo)3-citrate hydro-lyase [(-)-threo-Iso(homo)3-citrate forming]): (R)-(homo)3citrate = (-)threo-iso(homo)3citrate
